Relations of Homo sapiens MIR6730 in Comparative Toxicogenomics Database, through Pathway Commons

MIR6730 is affected by S-(1,2-dichlorovinyl)-L-cysteine [PMID 35811015]; lipopolysaccharide [PMID 35811015]; sodium arsenite [PMID 34032870].